Possible Homo sapiens genes, matched automatically to the figure's text: MTOR, NLRP3, TXNIP

Caption: Therapeutic targeting of NLRP3 inflammasome in DW. Activation of Nrf2-mediated antioxidant defenses and suppression of NF-κB/NLRP3 inflammasome-mediated anti-inflammatory action are effective therapeutic strategies, which also include GC-AgNPs-CGP, plumbagin, neferine, rutin, and luteolin. Metformin and rapamycin target AMPK and mTOR to inhibit the NF-κB signaling pathway, consequently blocking the priming of the NLRP3 inflammasome. Glyburide suppresses NLRP3 oligomerization in an ATPase-dependent manner. P2X7 is a vital target of BBG, Zol, and MFG-E8. In addition, inhibition of TXNIP by fenofibrate can regulate the ROS-mediated NLRP3 inflammasome to exert a beneficial effect on DW. NAC and SKQ1 inhibit ROS and mROS, respectively, to block the assembly of the NLRP3 inflammasome. YVAD is a specific inhibitor of caspase-1. Additionally, BAY 11-7082, BSP, and melatonin directly black the oligomerization of NLRP3 to exert beneficial effect for DW healing. Abbreviation: DW: diabetic wound; NLRP3: Nod-like receptor protein; ROS: reactive oxygen species; TXNIP: thioredoxin-interacting protein; Nrf2: nuclear factor erythroid-2-related factor; GC-AgNPs-CGP: gallocatechin-silver nanoparticle-impregnated cotton gauze patches; AMPK: AMP-activated protein kinase; mTOR: mammalian target of rapamycin; BBG: brilliant blue G; Zol: zoledronate; MFG-E8: milk fat globule epidermal growth factor VIII; NAC: N-acetylcysteine; mROS: mitochondrial reactive oxygen species; BSP: Bletilla striata polysaccharide; SKQ1: 10-(6′-plastoquinonyl) decyltriphenylphosphonium; YVAD: Tyr-Val-Ala-Asp.
Paper: Relevance of NLRP3 Inflammasome-Related Pathways in the Pathology of Diabetic Wound Healing and Possible Therapeutic Targets. Youjun Ding, et al. Oxid Med Cell Longev. 2022;2022:9687925. PMC9262551, F3
Pathway figure: Relevance of NLRP3 Inflammasome-Related Pathways in the Pathology of Diabetic Wound Healing and Possible Therapeutic Targets
